gliotoxin biosynthesis (MetaCyc pathway; reactions matched in BKMS-react)

-  (EC 6.3.2): L-phenylalanine + L-serine + ATP = cyclo(L-phenylalanyl-L-seryl) + ADP + phosphate + H+
   note: natural substrates
   ids: MetaCyc RXN-15678
-  (EC 1.14.14): cyclo(L-phenylalanyl-L-seryl) + reduced [NADPH-hemoprotein reductase] + dioxygen = 3-benzyl-3,6-dihydroxy-6-(hydroxymethyl)-diketopiperazine + oxidized [NADPH-hemoprotein reductase] + H2O
   note: natural substrates, generic, protein
   ids: MetaCyc RXN-15679
- thiol oxidase (EC 1.8.3.2) [Homo sapiens GFER, ERO1A, ERO1B, QSOX1, QSOX2; Mus musculus Gfer, Ero1a, Ero1b, Qsox1, Qsox2; Saccharomyces cerevisiae S288C ERO1, ERV1, ERV2; Arabidopsis thaliana AERO1, AERO2, ERV1, QSOX1, QSOX2]: 3-benzyl-3,6 -dithio-6-(hydroxymethyl)-diketopiperazine + dioxygen = 3-benzyl-3,6 -disulfide-6-(hydroxymethyl)-diketopiperazine + hydrogen peroxide
   note: natural substrates
   ids: MetaCyc RXN-15684
- glutathione transferase (EC 2.5.1.18) [Homo sapiens GSTT2, GSTA1, GSTA2, GSTA3, GSTA4, GSTA5, GSTK1, GSTM1, GSTM2, GSTM3, GSTM4, GSTM5; Mus musculus Gsta1, Gsta2, Gsta3, Gsta4, Gstk1, Gstm1, Gstm2, Gstm3, Gstm4, Gstm5, Gstm6, Gstm7; Saccharomyces cerevisiae S288C GRX1, GRX2, GTT1, GTT2, GTO1, ECM4, GTO3; Escherichia coli K-12 gstA, gstB, yfcF; Arabidopsis thaliana DHAR1, DHAR2, DHAR3, DHAR4, P42769, GSTF2, GSTF3, GSTF4, GSTF5, GSTF6, GSTF7, GSTF8]: 3-benzyl-3,6-dihydroxy-6-(hydroxymethyl)-diketopiperazine + glutathione = 3-benzyl-3,6 -bis(glutathione)- 6-(hydroxymethyl)-diketopiperazine + H2O
   note: natural substrates
   ids: MetaCyc RXN-15680
-  (EC 2.1.1): S-adenosyl-L-methionine + N-desmethyl-gliotoxin = gliotoxin + S-adenosyl-L-homocysteine + H+
   note: natural substrates
   ids: MetaCyc RXN-15686
- no enzyme assigned: 3-benzyl-3,6 -disulfide-6-(hydroxymethyl)-diketopiperazine = N-desmethyl-gliotoxin
   note: natural substrates
   ids: MetaCyc RXN-15685
-  (EC 4.3.2): 3-benzyl-3,6 -bis(glutathione)- 6-(hydroxymethyl)-diketopiperazine = 3-benzyl-3,6 -bis(cysteinylglycine)- 6-(hydroxymethyl)-diketopiperazine + 5-oxo-L-proline
   note: natural substrates
   ids: MetaCyc RXN-15681
- membrane dipeptidase (EC 3.4.13.19) [Homo sapiens DPEP1, DPEP2; Mus musculus Dpep1, Dpep2]: 3-benzyl-3,6 -bis(cysteinylglycine)- 6-(hydroxymethyl)-diketopiperazine + H2O = 3-benzyl-3,6 -bis(cysteinyl)- 6-(hydroxymethyl)-diketopiperazine + glycine
   note: natural substrates
   ids: MetaCyc RXN-15682
-  (EC 4.4.1): 3-benzyl-3,6 -bis(cysteinyl)- 6-(hydroxymethyl)-diketopiperazine + H2O = 3-benzyl-3,6 -dithio-6-(hydroxymethyl)-diketopiperazine + ammonium + pyruvate
   note: natural substrates
   ids: MetaCyc RXN-15683
Gene names in square brackets are Swiss-Prot proteins with that EC number.